Pathway figure: Soluble CD83 modulates human-monocyte-derived macrophages toward alternative phenotype, function, and metabolism
Paper: Soluble CD83 modulates human-monocyte-derived macrophages toward alternative phenotype, function, and metabolism. Katrin Peckert-Maier, et al. Front Immunol. 2023;14:1293828. PMC10755915, F6
Candidate Homo sapiens genes, from OCR of the figure and alias matching: CD163, MSR1, KLF4, ABCA1, PPARG, ORM1, CD36, MT1G, CYP27A1, MT1H

Caption: Soluble CD83 induces phenotypical, functional, and metabolic changes in human monocyte-derived Mφ. Administration of sCD83 to Mφ differentiation results in upregulation of pro-resolving receptors (CD163, ILT-2, ILT-4, ILT-5), whereas activation markers including MSR-1 or MHC-II are downregulated, which results in less T-cell stimulatory capacity of sCD83-differentiated Mφ. Administration of sCD83 to Mφ differentiation results in profound changes in transcriptome, including induction of pathways associated with alternative activation as well as liver X receptor pathway activation in Mφ. To this end, Mφ treated with sCD83 show increased expression of transcription factors KLF4, PPARG, and LXRA, which are characteristic for human alternatively activated Mφ. In line with that, sCD83-treated Mφ show enhanced levels of well-characterized target genes, such as CD36, KLF-4, CYP27A1, ABCA1, ABCG1, and ORM1, indicating modulation of the lipid metabolic state of sCD83-differentiated Mφ, which results in less lipid load. In summary, we present for the first time data on modulation of human Mφ by sCD83, which represents a further preclinical step for the development of sCD83 as a new therapeutic agent for the treatment of inflammatory conditions.
